Reaction: Phenyl nona 2 enoyl CoA (MNXM1094012) + FADH2 (MNXM1105762) = Phenyl nonanoyl CoA Phe C90CoA (MNXM1094013) + FAD (MNXM1364149)
Not balanced or not checked.

The same reaction in each source database:
- BiGG: Flavin adenine dinucleotide reduced + Phenyl nona 2 enoyl CoA = Flavin adenine dinucleotide oxidized + Phenyl nonanoyl CoA  Phe C90CoA

Names: Acyl CoA dehydrogenase Phenylnonanoyl CoA

Source identifiers: BiGG ACOAD13f
MetaNetX MNXR154233
